MNXR163607: 1H-pyrrole-2-carbonyl-[peptidyl-carrier protein] brominase

Reaction: FADH2 + O2 + bromide + 4,5-Dibromo-1H-pyrrole-2-carbonyl-[peptidyl-carrier protein] = FAD + 3,4,5-Tribromo-1H-pyrrole-2-carbonyl-[peptidyl-carrier protein] + 2 H2O
Not balanced or not checked.
Compounds:
- FADH2 (MNXM1105762; chebi:58307), C27H33N9O15P2, charge -2, SMILES CC1=CC2=C(C=C1C)N(C[C@H](O)[C@H](O)[C@H](O)COP(=O)([O-])OP(=O)([O-])OC[C@H]1O[C@@H](N3C=NC4=C3N=CN=C4N)[C@H](O)[C@@H]1O)C1=C(N2)C(=O)NC(=O)N1
- O2 (MNXM735438; chebi:15379), O2, charge 0, SMILES O=O
- bromide (MNXM740736; chebi:15858), Br, charge -1, SMILES [Br-]
- 4,5-Dibromo-1H-pyrrole-2-carbonyl-[peptidyl-carrier protein] (MNXM743697; keggC:C21863), C5H2Br2NOS*, charge 0, SMILES [*]SC(=O)C1=CC(Br)=C(Br)N1
- FAD (MNXM1364149; chebi:57692), C27H33N9O15P2, charge 0, SMILES CC1=CC2=C(C=C1C)N(C[C@H](O)[C@H](O)[C@H](O)COP(=O)(O)OP(=O)(O)OC[C@H]1O[C@@H](N3C=NC4=C3N=CN=C4N)[C@H](O)[C@@H]1O)C1=NC(=O)NC(=O)C1=N2
- 3,4,5-Tribromo-1H-pyrrole-2-carbonyl-[peptidyl-carrier protein] (MNXM743698; keggC:C21864), C5HBr3NOS*, charge 0, SMILES [*]SC(=O)C1=C(Br)C(Br)=C(Br)N1
- H2O (WATER; mnx:WATER), H2O, charge 0, SMILES [H]O[H]
EC numbers: 1.14.19.57 (1H-pyrrole-2-carbonyl-[peptidyl-carrier protein] brominase)

The same reaction in each source database:
- KEGG R12029: 4,5-Dibromo-1H-pyrrole-2-carbonyl-[peptidyl-carrier protein] + FADH2 + Bromide + Oxygen <=> 3,4,5-Tribromo-1H-pyrrole-2-carbonyl-[peptidyl-carrier protein] + FAD + 2 H2O
